# GSTM1 (Glutathione S-transferase Mu 1, P09488), Homo sapiens

Lipid metabolism enzyme curated in SwissLipids (SLP:000001613). Curated reactions: 5.

- 11(S)-hydroxy-14(S),15(S)-epoxy-(5Z,8Z,12E)-eicosatrienoate + glutathione => (11S,15S)-dihydroxy-14(R)-S-glutathionyl-(5Z,8Z,12E)-eicosatrienoate [RHEA:50261]
- 1 glutathione + 1 prostaglandin A2 => 1 prostaglandin A2-S-(R)-glutathione [RHEA:50797]
- 1 glutathione + 1 prostaglandin A2 => 1 prostaglandin A2-S-(S)-glutathione [RHEA:50801]
- 1 glutathione + 1 prostaglandin J2 => 1 prostaglandin J2-S-(R)-glutathione [RHEA:50805]
- 1 prostaglandin J2 + 1 glutathione => 1 prostaglandin J2-S-(S)-glutathione [RHEA:50809]